Aflatoxin G2 (cpd16551) in ModelSEED biochemistry

formula C17H14O7, charge 0, mass 330.0; SMILES COc1cc2c(c3oc(=O)c4c(c13)CCOC4=O)[C@@H]1CCO[C@@H]1O2; InChIKey WPCVRWVBBXIRMA-WNWIJWBNSA-N

Synonyms: dihydroaflatoxin G1

KEGG C16754; MetaCyc CPD-10179

Formed in:
- dihydro-O-methylsterigmatocystin => Aflatoxin G2 (rxn25635)
- Dihydromethylsterigmatocystin => Aflatoxin G2 (rxn40271)